D-galacturonate degradation IV (MetaCyc pathway; reactions matched in BKMS-react)

-  (EC 1.1.1); alcohol dehydrogenase (EC 1.1.1.1) [Homo sapiens ADH1A, ADH1B, ADH1C, ADH6, ADH7, ADH5; Mus musculus Adh1, Adh7, Adh5; Saccharomyces cerevisiae S288C ADH1, ADH2, ADH3, ADH4, ADH5, SFA1; Escherichia coli K-12 yiaY, adhE, adhP, eutG, frmA; Arabidopsis thaliana ADH1, At1g22430, At1g22440, At1g32780, At1g64710, At4g22110, At5g24760, At5g42250, ADH2]; L-xylulose reductase (EC 1.1.1.10) [Homo sapiens DCXR; Mus musculus Dcxr]; 20alpha-hydroxysteroid dehydrogenase (EC 1.1.1.149) [Homo sapiens AKR1C1; Mus musculus Akr1c18]; glycerol 2-dehydrogenase (NADP+) (EC 1.1.1.156) [Saccharomyces cerevisiae S288C GCY1]; carbonyl reductase (NADPH) (EC 1.1.1.184) [Homo sapiens CBR1, CBR3, DHRS4; Mus musculus Cbr1, Cbr2, Cbr3, Dhrs4]; prostaglandin-F synthase (EC 1.1.1.188) [Homo sapiens AKR1C3]; glucuronate reductase (EC 1.1.1.19) [Homo sapiens AKR1A1; Mus musculus Akr1a1]; alcohol dehydrogenase (NADP+) (EC 1.1.1.2) [Homo sapiens AKR1A1, AKR7A3; Mus musculus Akr1a1; Saccharomyces cerevisiae S288C ADH6, ADH7, YPR1; Escherichia coli K-12 ahr, dkgA, dkgB, gpr, yahK, yeaE, yqhD]; aldose reductase (EC 1.1.1.21) [Homo sapiens AKR1B1; Mus musculus Akr1b7, Akr1b8, Akr1b1; Saccharomyces cerevisiae S288C GRE3]; 3-methylbutanal reductase (EC 1.1.1.265) [Saccharomyces cerevisiae S288C GRE2]; 2,5-didehydrogluconate reductase (2-dehydro-D-gluconate-forming) (EC 1.1.1.274); methylglyoxal reductase (NADPH) (EC 1.1.1.283) [Saccharomyces cerevisiae S288C GRE2; Bacillus subtilis subsp. subtilis str. 168 yvgN]; D-xylose reductase [NAD(P)H] (EC 1.1.1.307); D-galacturonate reductase (EC 1.1.1.365); D/L-glyceraldehyde reductase (EC 1.1.1.372) [Homo sapiens AKR1A1, AKR1B1; Mus musculus Akr1a1, Akr1b1]; D-xylose reductase (NADPH) (EC 1.1.1.431) [Saccharomyces cerevisiae S288C GRE3]; glycerol dehydrogenase (EC 1.1.1.6) [Escherichia coli K-12 gldA]; alcohol dehydrogenase [NAD(P)+] (EC 1.1.1.71) [Homo sapiens CBR1; Mus musculus Cbr1]; glycerol dehydrogenase (NADP+) (EC 1.1.1.72); trans-1,2-dihydrobenzene-1,2-diol dehydrogenase (EC 1.3.1.20) [Homo sapiens AKR1C1, AKR1C2, DHDH; Mus musculus Dhdh]: alditol + NADP+ = aldose + NADPH + H+
   note: NAD+ (see R01036); general reaction (see R01041, R01095, R01431, R01759 and R01787)   NAD+ (see R02819); natural substrates
   ids: KEGG R01041,R02820; MetaCyc ALDEHYDE-REDUCTASE-RXN,GLYCEROL-DEHYDROGENASE-NADP+-RXN,RXN-11382,RXN-11709; SABIO-RK 10025,222,395,6749; BRENDA BR29253,BR29334,BR51021,BS165086,BS397078_WOP
- L-galactonate dehydratase (EC 4.2.1.146); L-fuconate dehydratase (EC 4.2.1.68) [Homo sapiens ENOSF1]: L-galactonate = 2-dehydro-3-deoxy-L-galactonate + H2O
   note: natural substrates
   ids: MetaCyc RXN-11380; SABIO-RK 10189; BRENDA BR48938
- D-galacturonate reductase (EC 1.1.1.365): L-galactonate + NADP+ = aldehydo-D-galacturonate + NADPH + H+
   note: natural substrates
   ids: MetaCyc RXN-11151; BRENDA BR50820
- no enzyme assigned: D-galactopyranuronate = aldehydo-D-galacturonate
   note: natural substrates
   ids: MetaCyc RXN-14753
- 3-deoxy-D-manno-octulosonate aldolase (EC 4.1.2.23); L-threo-3-deoxy-hexylosonate aldolase (EC 4.1.2.54); 2-dehydro-3-deoxy-phosphogluconate/2-dehydro-3-deoxy-6-phosphogalactonate aldolase (EC 4.1.2.55): 2-dehydro-3-deoxy-L-galactonate = pyruvate + L-glyceraldehyde
   note: natural substrates
   ids: MetaCyc RXN-11381; SABIO-RK 15397; BRENDA BR50713
Gene names in square brackets are Swiss-Prot proteins with that EC number.